Organism: Sulfolobus acidocaldarius (strain ATCC 33909 / DSM 639 / JCM 8929 / NBRC 15157 / NCIMB 11770)

Sub-pathway: 7,8-dihydroneopterin triphosphate from GTP
Step 1 of 1: GTP cyclohydrolase 1, gene folE (Saci_1481), UniProt Q4J8S2, EC 3.5.4.16
  GTP + H2O = 7,8-dihydroneopterin 3'-triphosphate + formate + H(+) [RHEA:17473]
  Evidence for the pathway: by sequence model

Pathway: 7,8-dihydroneopterin triphosphate biosynthesis (cofactor biosynthesis) in Sulfolobus acidocaldarius (strain ATCC 33909 / DSM 639 / JCM 8929 / NBRC 15157 / NCIMB 11770).
